MNXR167810: reaction in the MetaNetX namespace

Reaction: (5Z,8Z,11Z,14Z)-eicosatetraenoate + H(+) + 1-hexadecanoyl-sn-glycero-3-phosphoethanolamine = 1-hexadecanoyl-2-(5Z,8Z,11Z,14Z-eicosatetraenoyl)-sn-glycero-3-phosphoethanolamine + H2O
Mass and charge balanced.
Compounds:
- (5Z,8Z,11Z,14Z)-eicosatetraenoate (MNXM1107770; chebi:32395), C20H31O2, charge -1, SMILES CCCCC/C=C\C/C=C\C/C=C\C/C=C\CCCC(=O)[O-]
- H(+) (MNXM1; mnx:PROTON), H, charge 1, SMILES [H+]
- 1-hexadecanoyl-sn-glycero-3-phosphoethanolamine (MNXM32511; chebi:73004), C21H44NO7P, charge 0, SMILES CCCCCCCCCCCCCCCC(=O)OC[C@@H](O)COP(=O)([O-])OCC[NH3+]
- 1-hexadecanoyl-2-(5Z,8Z,11Z,14Z-eicosatetraenoyl)-sn-glycero-3-phosphoethanolamine (MNXM71428; chebi:73009), C41H74NO8P, charge 0, SMILES CCCCC/C=C\C/C=C\C/C=C\C/C=C\CCCC(=O)O[C@H](COC(=O)CCCCCCCCCCCCCCC)COP(=O)([O-])OCC[NH3+]
- H2O (WATER; mnx:WATER), H2O, charge 0, SMILES [H]O[H]

The same reaction in each source database:
- Rhea 40431: 1-hexadecanoyl-2-(5Z,8Z,11Z,14Z-eicosatetraenoyl)-sn-glycero-3-phosphoethanolamine + H2O = 1-hexadecanoyl-sn-glycero-3-phosphoethanolamine + (5Z,8Z,11Z,14Z)-eicosatetraenoate + H(+)
